Relations of Homo sapiens RPS4XP2 in Comparative Toxicogenomics Database, through Pathway Commons

RPS4XP2 is affected by BKM120 [PMID 36139627]; sotorasib [PMID 36139627]; trametinib [PMID 36139627].